MNXR117895: (2R,3R)-3-methylornithyl-N6-lysine synthase

Reaction: L-lysine + (3R)-3-methyl-D-ornithine + ATP = H(+) + (3R)-3-methyl-D-ornithyl-N(6)-L-lysine + ADP + phosphate
Mass and charge balanced.
Compounds:
- L-lysine (MNXM1364268; chebi:32551), C6H15N2O2, charge 1, SMILES [NH3+]CCCC[C@H]([NH3+])C(=O)[O-]
- (3R)-3-methyl-D-ornithine (MNXM31057; chebi:64642), C6H15N2O2, charge 1, SMILES C[C@H](CC[NH3+])[C@@H]([NH3+])C(=O)[O-]
- ATP (MNXM3; chebi:30616), C10H12N5O13P3, charge -4, SMILES NC1=NC=NC2=C1N=CN2[C@@H]1O[C@H](COP(=O)([O-])OP(=O)([O-])OP(=O)([O-])[O-])[C@@H](O)[C@H]1O
- H(+) (MNXM1; mnx:PROTON), H, charge 1, SMILES [H+]
- (3R)-3-methyl-D-ornithyl-N(6)-L-lysine (MNXM31058; chebi:64643), C12H28N4O3, charge 2, SMILES C[C@H](CC[NH3+])[C@@H]([NH3+])C(=O)NCCCC[C@H]([NH3+])C(=O)[O-]
- ADP (MNXM40333; chebi:456216), C10H12N5O10P2, charge -3, SMILES NC1=NC=NC2=C1N=CN2[C@@H]1O[C@H](COP(=O)([O-])OP(=O)([O-])[O-])[C@@H](O)[C@H]1O
- phosphate (MNXM9; chebi:43474), HO4P, charge -2, SMILES [H]OP(=O)([O-])[O-]
EC numbers: 6.3.2.59 (3-methyl-D-ornithine--L-lysine ligase)

The same reaction in each source database:
- MetaCyc RXN-13080: (3R)-3-methyl-D-ornithine + L-lysine + ATP => N6-[(3R)-3-methyl-D-ornithinyl]-L-lysine + ADP + phosphate + H+
- Rhea 32763: (3R)-3-methyl-D-ornithine + L-lysine + ATP = (3R)-3-methyl-D-ornithyl-N(6)-L-lysine + ADP + phosphate + H(+)
- ModelSEED rxn23366 ((2R,3R)-3-methylornithyl-N6-lysine synthase; RXN-13080.c): ATP + L-Lysine + (2R,3R)-3-methylornithine = ADP + Phosphate + H+ + (2R,3R)-3-methylornithinyl-N6-lysine
